5-Methylthiopentanaldoxime (cpd17435) in ModelSEED biochemistry

formula C6H13NOS, charge 0; SMILES CSCCCC/C=N/O; InChIKey KNFFJJFEYQLINT-FNORWQNLSA-N

Synonyms: (1E)-5-(methylsulfanyl)pentanal oxime; (1E)-5-(methylsulfanyl)pentanaldoxime; (1E)-5-(methylthio)pentanal oxime; (1E)-5-methylsulfanylpentanaldoxime; (1E)-5-methylthiopentanal oxime; (1E)-5-methylthiopentanaldoxime; (E)-5-(methylsulfanyl)pentanal oxime; (E)-5-(methylthio)pentanal oxime

KEGG C17245; MetaCyc CPDQT-341; ChEBI 134682

Formed in:
- 2 NADPH + 2 O2 + 2 H+ + Dihomomethionine => 3 H2O + 2 NADP + CO2 + 5-Methylthiopentanaldoxime (rxn13986, EC 1.14.13.-)
- NADPH + H+ + 5-methylthiopentanonitrile oxide => H2O + NADP + 5-Methylthiopentanaldoxime (rxn21798)
- H+ + N,N-dihydroxydihomomethionine => H2O + CO2 + 5-Methylthiopentanaldoxime (rxn23321, EC 1.14.13.-)
- 2 O2 + Dihomomethionine + 2 Reduced flavin <=> 3 H2O + CO2 + 2 H+ + 2 Flavin + 5-Methylthiopentanaldoxime (rxn41501, EC 1.14.14.42)
- 2 O2 + Dihomomethionine + 2 reduced [NADPH--hemoprotein reductase] <=> 3 H2O + CO2 + 2 H+ + 5-Methylthiopentanaldoxime + 2 oxidized [NADPH--hemoprotein reductase] (rxn50090)
Consumed in:
- NADPH + O2 + H+ + L-Cysteine + 5-Methylthiopentanaldoxime => 2 H2O + NADP + S-5-methylthiopentylhydroximoyl-L-cysteine (rxn27036)
- O2 + GSH + 5-Methylthiopentanaldoxime + Reduced flavin <=> 2 H2O + H+ + Flavin + 5-methylthiopentylhydroximoyl-glutathione (rxn44363)
- O2 + 5-Methylthiopentanaldoxime + Reduced flavin <=> H2O + H+ + Flavin + 5-methylthiopentanonitrile oxide (rxn48134)